Caption: Molecular basis of VDRA beneficiary action through the nephrin signalling pathway. VDRA treatment enhances VDR expression and promotes VDR and RXR co‐localization in the nucleus, leading to increased nephrin expression, which participates in PI3K‐mediated Akt activation thus promoting glomerular survival.
Paper: Vitamin D3 ameliorates podocyte injury through the nephrin signalling pathway. Ourania Trohatou, et al. J Cell Mol Med. 2017 Oct;21(10):2599-2609. PMC5618699, Figure 8
Pathway figure: Molecular basis of VDRA beneficiary action through the nephrin signalling pathway
